NBPF12
Organism: Homo sapiens
Identifier: Q5TAG4
Protein name: NBPF family member NBPF12

Regulation collected from pathway and interaction resources:
1. FOXP3 (Forkhead box protein P3) regulates transcription of NBPF12 [HTRIdb; PMID 20554955]

Intercellular roles and location: intracellular, transmembrane